# Cytosolic DNA-sensing pathway - Homo sapiens (human)
KEGG pathway hsa04623
Organism: Homo sapiens (human) (Eukaryotes > Animals > Mammals > Primates)
Class: Organismal Systems > Immune system

Specific families of pattern recognition receptors are responsible for detecting foreign DNA from invading microbes or host cells and generating innate immune responses. DAI is the first identified sensor of cytosolic DNA which activates the IRF and NF-{kappa}B transcription factors, leading to production of type I interferon and other cytokines. The second type of cytoplasmic DNA sensor is AIM2. Upon sensing DNA, AIM2 triggers the assembly of the inflammasome, culminating in interleukin maturation. In addition to these receptors, there is a mechanism to sense foreign DNA, with the host RNA polymerase III converting the DNA into RNA for recognition by the RNA sensor RIG-I. These pathways provide various means to alert the cell.

Interactions and regulation:
- DNASE2/DNASE2B indirectly inhibits DNA.
- DNA activates CGAS, ZBP1, AIM2, DDX41 and IFI16.
- DNA indirectly activates RIGI.
- DDX41 activates STING1.
- CGAS induces expression of Cyclic GMP-AMP.
- Cyclic GMP-AMP activates STING1 by binding.
- RIGI activates MAVS.
- MAVS indirectly activates NFKB1/RELA.
- MAVS binds STING1.
- NFKB1/RELA induces expression of IL6.
- IFI16 activates STING1.
- ZBP1 activates TBK1 and IKBKE.
- ZBP1 binds IRF3, IRF7, RIPK1 and RIPK3.
- IKBKE binds IRF7 and IRF3.
- IRF3 induces expression of IFNA1 group (IFNA1, IFNA2, IFNA4, IFNA5, IFNA6, IFNA7, IFNA8, IFNA10, IFNA13, IFNA14, IFNA16, IFNA17, IFNA21) and IFNB1.
- IRF7 induces expression of IFNA1 group and IFNB1.
- TBK1 binds IRF3 and IRF7.
- RIPK1 activates CHUK/IKBKB/IKBKG by phosphorylation.
- CHUK/IKBKB/IKBKG phosphorylates NFKBIA/NFKBIB.
- NFKBIA/NFKBIB dissociates from NFKB1/RELA.
- NFKB1/RELA induces expression of CCL4L1/CCL4/CCL4L2, CCL5 and CXCL10.
- ZBP1 activates the complex of RIPK3 + RIPK1 + FADD + PYCARD + CASP1 + CASP8.
- AIM2 activates the complex of RIPK3 + RIPK1 + FADD + PYCARD + CASP1 + CASP8.
- TREX1 indirectly inhibits DNA.
- SAMHD1 indirectly inhibits DNA.
- ADAR indirectly inhibits DNA.
- The complex of ZDHHC1/ZDHHC11B/ZDHHC11 + STING1 activates TBK1 and IKBKE.
- RIPK3 activates MLKL.
- NLRP3 activates the complex of RIPK3 + RIPK1 + FADD + PYCARD + CASP1 + CASP8.
- MEFV activates the complex of RIPK3 + RIPK1 + FADD + PYCARD + CASP1 + CASP8.
- CASP8 activates CASP3/CASP7.
- CASP3/CASP7 activates GSDME.
- CASP1 activates GSDMD, IL1B, IL18 and IL33.

Genes:
- G3BP1 (10146): G3BP stress granule assembly factor 1 [K17265; EC 5.6.2.5, 5.6.2.3]
- ADAR (103): adenosine deaminase RNA specific [K12968; EC 3.5.4.37]
- POLR3F (10621): RNA polymerase III subunit F [K03025]
- POLR3G (10622): RNA polymerase III subunit G [K03024]
- POLR3C (10623): RNA polymerase III subunit C [K03023]
- RIPK3 (11035): receptor interacting serine/threonine kinase 3 [K08847; EC 2.7.11.1]
- POLR3A (11128): RNA polymerase III subunit A [K03018; EC 2.7.7.6]
- TREX1 (11277): three prime repair exonuclease 1 [K10790; EC 3.1.11.2]
- NLRP3 (114548): NLR family pyrin domain containing 3 [K12800]
- CHUK (1147): component of inhibitor of nuclear factor kappa B kinase complex [K04467; EC 2.7.11.10]
- CGAS (115004): cyclic GMP-AMP synthase [K17834; EC 2.7.7.86]
- GSDME (1687): gasdermin E [K22146]
- POLR3H (171568): RNA polymerase III subunit H [K03022]
- DNASE2 (1777): deoxyribonuclease 2, lysosomal [K01158; EC 3.1.22.1]
- MLKL (197259): mixed lineage kinase domain like pseudokinase [K08849; EC 2.7.11.1]
- RIGI (23586): RNA sensor RIG-I [K12646; EC 5.6.2.6]
- SAMHD1 (25939): SAM and HD domain containing deoxynucleoside triphosphate triphosphohydrolase 1 [K22544; EC 3.1.5.-]
- PYCARD (29108): PYD and CARD domain containing [K12799]
- TBK1 (29110): TANK binding kinase 1 [K05410; EC 2.7.11.10]
- ZDHHC1 (29800): zDHHC palmitoyltransferase 1 [K20027; EC 2.3.1.225]
- STING1 (340061): stimulator of interferon response cGAMP interactor 1 [K12654]
- IFI16 (3428): interferon gamma inducible protein 16 [K20914]
- IFNA1 (3439): interferon alpha 1 [K05414]
- IFNA2 (3440): interferon alpha 2 [K05414]
- IFNA4 (3441): interferon alpha 4 [K05414]
- IFNA5 (3442): interferon alpha 5 [K05414]
- IFNA6 (3443): interferon alpha 6 [K05414]
- IFNA7 (3444): interferon alpha 7 [K05414]
- IFNA8 (3445): interferon alpha 8 [K05414]
- IFNA10 (3446): interferon alpha 10 [K05414]
- IFNA13 (3447): interferon alpha 13 [K05414]
- IFNA14 (3448): interferon alpha 14 [K05414]
- IFNA16 (3449): interferon alpha 16 [K05414]
- IFNA17 (3451): interferon alpha 17 [K05414]
- IFNA21 (3452): interferon alpha 21 [K05414]
- IFNB1 (3456): interferon beta 1 [K05415]
- IKBKB (3551): inhibitor of nuclear factor kappa B kinase subunit beta [K07209; EC 2.7.11.10]
- IL1B (3553): interleukin 1 beta [K04519]
- IL6 (3569): interleukin 6 [K05405]
- IL18 (3606): interleukin 18 [K05482]
- CXCL10 (3627): C-X-C motif chemokine ligand 10 [K12671]
- IRF3 (3661): interferon regulatory factor 3 [K05411]
- IRF7 (3665): interferon regulatory factor 7 [K09447]
- CCL4L1 (388372): C-C motif chemokine ligand 4 like 1 [K12964]
- MEFV (4210): MEFV innate immunity regulator, pyrin [K12803]
- NFKB1 (4790): nuclear factor kappa B subunit 1 [K02580]
- NFKBIA (4792): NFKB inhibitor alpha [K04734]
- NFKBIB (4793): NFKB inhibitor beta [K02581]
- PCBP1 (5093): poly(rC) binding protein 1 [K12889]
- POLR1D (51082): RNA polymerase I and III subunit D [K03020]
- DDX41 (51428): DEAD-box helicase 41 [K13116; EC 5.6.2.7]
- POLR3K (51728): RNA polymerase III subunit K [K03019]
- POLR2E (5434): RNA polymerase II, I and III subunit E [K03013]
- POLR2F (5435): RNA polymerase II, I and III subunit F [K03014]
- POLR2H (5437): RNA polymerase II, I and III subunit H [K03016]
- POLR2K (5440): RNA polymerase II, I and III subunit K [K03009]
- POLR2L (5441): RNA polymerase II, I and III subunit L [K03007]
- POLR3B (55703): RNA polymerase III subunit B [K03021; EC 2.7.7.6]
- POLR3E (55718): RNA polymerase III subunit E [K14721]
- MAVS (57506): mitochondrial antiviral signaling protein [K12648]
- DNASE2B (58511): deoxyribonuclease 2 beta [K01158; EC 3.1.22.1]
- RELA (5970): RELA proto-oncogene, NF-kB subunit [K04735]
- CCL4 (6351): C-C motif chemokine ligand 4 [K12964]
- CCL5 (6352): C-C motif chemokine ligand 5 [K12499]
- ZDHHC11B (653082): zDHHC palmitoyltransferase 11B (putative) [K20027; EC 2.3.1.225]
- POLR3D (661): RNA polymerase III subunit D [K03026]
- GSDMD (79792): gasdermin D [K20917]
- ZDHHC11 (79844): zDHHC palmitoyltransferase 11 [K20027; EC 2.3.1.225]
- ZBP1 (81030): Z-DNA binding protein 1 [K12965]
- CASP1 (834): caspase 1 [K01370; EC 3.4.22.36]
- CASP3 (836): caspase 3 [K02187; EC 3.4.22.56]
- CASP7 (840): caspase 7 [K04397; EC 3.4.22.60]
- CASP8 (841): caspase 8 [K04398; EC 3.4.22.61]
- POLR3GL (84265): RNA polymerase III subunit GL [K03024]
- IKBKG (8517): inhibitor of nuclear factor kappa B kinase regulatory subunit gamma [K07210]
- ZCCHC3 (85364): zinc finger CCHC-type containing 3 [K27162]
- RIPK1 (8737): receptor interacting serine/threonine kinase 1 [K02861; EC 2.7.11.1]
- FADD (8772): Fas associated via death domain [K02373]
- IL33 (90865): interleukin 33 [K12967]
- AIM2 (9447): absent in melanoma 2 [K12966]
- POLR1C (9533): RNA polymerase I and III subunit C [K03027]
- CCL4L2 (9560): C-C motif chemokine ligand 4 like 2 [K12964]
- IKBKE (9641): inhibitor of nuclear factor kappa B kinase subunit epsilon [K07211; EC 2.7.11.10]

Compounds on the reference map, across all species:
DNA; Cyclic GMP-AMP

Network elements:
- cGAS-STING signaling pathway (N00395): DNA -> CGAS -> cGAMP -> STING1 -> TBK1 -> IRF3 => (IFNA,IFNB)
- DNA degradation by extracellular/endolysosomal DNAse (N01571): (TREX1,DNASE1,DNASE2) -| DNA

Drugs:
- Pralnacasan (USAN/INN); Belnacasan (USAN/INN); Etokimab (USAN); Eclitasertib (USAN/INN); Tozorakimab (USAN/INN); Nibrozetone (USAN); Flizasertib (USAN/INN); Ocadusertib (USAN)

Related pathways:
- NF-kappa B signaling pathway; Ubiquitin mediated proteolysis; Apoptosis; Necroptosis; NOD-like receptor signaling pathway; RIG-I-like receptor signaling pathway

References:
- Yanai H et al. Regulation of the cytosolic DNA-sensing system in innate immunity: a current view. Curr Opin Immunol 21:17-22 (2009) doi:10.1016/j.coi.2009.01.005
- Vilaysane A and Muruve DA. The innate immune response to DNA. Semin Immunol 21:208-14 (2009) doi:10.1016/j.smim.2009.05.006
- Takeshita F and Ishii KJ. Intracellular DNA sensors in immunity. Curr Opin Immunol 20:383-8 (2008) doi:10.1016/j.coi.2008.05.009
- Takaoka A and Shinohara S. DNA sensors in innate immune system. Uirusu 58:37-46 (2008) doi:10.2222/jsv.58.37
- Takaoka A and Taniguchi T. Cytosolic DNA recognition for triggering innate immune responses. Adv Drug Deliv Rev 60:847-57 (2008) doi:10.1016/j.addr.2007.12.002
- Kaiser WJ et al. Receptor-interacting protein homotypic interaction motif-dependent control of NF-kappa B activation via the DNA-dependent activator of IFN regulatory factors. J Immunol 181:6427-34 (2008) doi:10.4049/jimmunol.181.9.6427
- Rebsamen M et al. DAI/ZBP1 recruits RIP1 and RIP3 through RIP homotypic interaction motifs to activate NF-kappaB. EMBO Rep 10:916-22 (2009) doi:10.1038/embor.2009.109
- Wang Z et al. Regulation of innate immune responses by DAI (DLM-1/ZBP1) and other DNA-sensing molecules. Proc Natl Acad Sci U S A 105:5477-82 (2008) doi:10.1073/pnas.0801295105
- Stetson DB et al. Trex1 prevents cell-intrinsic initiation of autoimmunity. Cell 134:587-98 (2008) doi:10.1016/j.cell.2008.06.032
- Schroder K et al. Innate immunity: cytoplasmic DNA sensing by the AIM2 inflammasome. Curr Biol 19:R262-5 (2009) doi:10.1016/j.cub.2009.02.011
- Krieg AM. AIMing 2 detect foreign DNA. Sci Signal 2:pe39 (2009) doi:10.1126/scisignal.277pe39
- O'Neill LA. DNA makes RNA makes innate immunity. Cell 138:428-30 (2009) doi:10.1016/j.cell.2009.07.021
- Ishii KJ et al. A Toll-like receptor-independent antiviral response induced by double-stranded B-form DNA. Nat Immunol 7:40-8 (2006) doi:10.1038/ni1282
- Cao X. New DNA-sensing pathway feeds RIG-I with RNA. Nat Immunol 10:1049-51 (2009) doi:10.1038/ni1009-1049
- Sun L et al. Cyclic GMP-AMP synthase is a cytosolic DNA sensor that activates the type I interferon pathway. Science 339:786-91 (2013) doi:10.1126/science.1232458
- Gao M et al. cGAS/STING: novel perspectives of the classic pathway. Mol Biomed 1:7 (2020) doi:10.1186/s43556-020-00006-z
- Benjamin P et al. Spectrum of Neuroradiologic Findings Associated with Monogenic Interferonopathies. AJNR Am J Neuroradiol 43:2-10 (2022) doi:10.3174/ajnr.A7362
- Place DE et al. PANoptosis in microbial infection. Curr Opin Microbiol 59:42-49 (2021) doi:10.1016/j.mib.2020.07.012
- Jiang W et al. PANoptosis: A New Insight Into Oral Infectious Diseases. Front Immunol 12:789610 (2021) doi:10.3389/fimmu.2021.789610
- Wang Y and Kanneganti TD. From pyroptosis, apoptosis and necroptosis to PANoptosis: A mechanistic compendium of programmed cell death pathways. Comput Struct Biotechnol J 19:4641-4657 (2021) doi:10.1016/j.csbj.2021.07.038
